A KEGG ortholog group

[Reactions catalysed]
  Long-chain aldehyde + Reduced FMN + Oxygen <=> Long-chain fatty acid + hn + FMN + H2O (R10551)

[Pathways]
  Two-component system (map02020)
  Quorum sensing (map02024)

[Functional classification]
  Enzymes > 1. Oxidoreductases > 1.14  Acting on paired donors, with incorporation or reduction of molecular oxygen > 1.14.14  With reduced flavin or flavoprotein as one donor, and incorporation of one atom of oxygen into the other donor > 1.14.14.3  bacterial luciferase

This ortholog is alkanal monooxygenase beta chain.
KEGG ortholog K15854
Symbol: luxB
EC: 1.14.14.3

[Cross-references]
  GO: 0047646

[References]
  Szittner R and Meighen E. Nucleotide sequence, expression, and properties of luciferase coded by lux genes from a terrestrial bacterium. J Biol Chem 265:16581-7 (1990) PMID:2204626
  Swartzman E et al. The luxR gene product of Vibrio harveyi is a transcriptional activator of the lux promoter. J Bacteriol 174:7490-3 (1992) PMID:1385389
